Equation: reduced coenzyme F420-(gamma-L-Glu)(n) + NADP(+) = oxidized coenzyme F420-(gamma-L-Glu)(n) + NADPH + 2 H(+)
Participants:
- reduced coenzyme F420-(gamma-L-Glu)(n): POLYMER:14378; formula C19H22N3O12P(C5H6NO3)n, charge (-2)(-1)n; polymer of CHEBI:139511
- NADP(+) [NADP(3−)]: CHEBI:58349; formula C21H25N7O17P3, charge -3; SMILES NC(=O)c1ccc[n+]([C@@H]2O[C@H](COP(=O)([O-])OP(=O)([O-])OC[C@H]3O[C@@H](n4cnc5c(N)ncnc54)[C@H](OP(=O)([O-])[O-])[C@@H]3O)[C@@H](O)[C@H]2O)c1
- oxidized coenzyme F420-(gamma-L-Glu)(n): POLYMER:12939; formula C19H19N3O12P(C5H6NO3)n, charge (-3)(-1)n; polymer of CHEBI:133980
- NADPH [NADPH(4−)]: CHEBI:57783; formula C21H26N7O17P3, charge -4; SMILES NC(=O)C1=CN([C@@H]2O[C@H](COP(=O)([O-])OP(=O)([O-])OC[C@H]3O[C@@H](n4cnc5c(N)ncnc54)[C@H](OP(=O)([O-])[O-])[C@@H]3O)[C@@H](O)[C@H]2O)C=CC1
- 2 x H(+) [hydron]: CHEBI:15378; formula H, charge 1; SMILES [H+]
Status: approved, chemically balanced.

Enzymes curated in Swiss-Prot (5 proteins, 5 organisms):
- Archaeoglobus fulgidus (strain ATCC 49558 / DSM 4304 / JCM 9628 / NBRC 100126 / VC-16): fno (O29370; experimental)
- Methanogenium organophilum: fno (P80951; experimental; PMID:9325428)
- Methanothermobacter marburgensis (strain ATCC BAA-927 / DSM 2133 / JCM 14651 / NBRC 100331 / OCM 82 / Marburg) (Methanobacterium thermoautotrophicum): fno (D9PVP5; experimental; PMID:9821972)
- Methanothermobacter thermautotrophicus (strain ATCC 29096 / DSM 1053 / JCM 10044 / NBRC 100330 / Delta H) (Methanobacterium thermoautotrophicum): fno (O26350; experimental)
- Methanocaldococcus jannaschii (strain ATCC 43067 / DSM 2661 / JAL-1 / JCM 10045 / NBRC 100440) (Methanococcus jannaschii): fno (Q58896; by similarity)

Literature: PMID:2492438, PMID:9821972, PMID:9325428

Enzyme classification: EC 1.5.1.40, 8-hydroxy-5-deazaflavin:NADPH oxidoreductase
Gene Ontology function: GO:0102261 8-hydroxy-5-deazaflavin:NADPH oxidoreductase activity
Cross-references: KEGG R09749; MetaCyc RXN-12450
Comment: Published in: "Purification and properties of an F420-dependent NADP reductase from methanobacterium thermoautotrophicum." Eirich L.D., Dugger R.S. Biochim. Biophys. Acta 802:454-458(1984) "A F420-dependent NADP reductase in the extremely thermophilic sulfate-reducing Archaeoglobus fulgidus." Kunow J., Schworer B., Stetter K.O., Thauer R.K. Arch. Microbiol. 160:199-205(1993)
Rhea entry RHEA:31363.
